Organism: Homo sapiens
Cofactors: Heme
EC: 1.14.13.98

## Function
Involved in the turnover of cholesterol. It converts cholesterol into 24S-hydroxycholesterol and, to a lesser extent, 25-hydroxycholesterol.

## Reactions catalysed
Cholesterol + NADPH + Oxygen => 24-Hydroxycholesterol + NADP + Water

Enzyme or complex: Cholesterol 24-hydroxylase (CYP46A1, UniProt Q9Y6A2)